A compound

Properties
* Formula: C10H16O2
* Exact mass: 168.1150
* Mol weight: 168.23

Reactions
* Geranial + NAD+ + H2O <=> this compound + NADH + H+ (R08086, EC 1.2.1.86)
* this compound + CoA <=> trans-Geranyl-CoA + H2O (R08097, EC 2.8.3.-)

Pathways
* Pinene, camphor and geraniol degradation (map00907)
* Microbial metabolism in diverse environments (map01120)

Classification
* Lipids > FA  Fatty acyls > FA01 Fatty Acids and Conjugates > FA0102 Branched fatty acids

Name of this compound: Geranic acid
KEGG compound C16461
Also called: 3,7-Dimethylocta-2,6-dienoate; Geranate; 3,7-Dimethylocta-2,6-dienoic acid

Cross-references
* CAS: 459-80-3
* PubChem: 47205757
* ChEBI: 67264
* LIPIDMAPS: LMFA01030784
* PDB-CCD: 58X[PDBj]
* J-GLOBAL: J400F
